Organism: Thauera aromatica

Member: Benzoylsuccinyl-CoA thiolase subunit BbsA, gene bbsA, UniProt Q9KJF4, EC 2.3.1.310
  (S)-2-benzoylsuccinyl-CoA + CoA => benzoyl-CoA + succinyl-CoA [RHEA:74147] PMID:35313080
  Function: Component of the BbsAB thiolase complex, which catalyzes the thiolytic cleavage of (S)-2-benzoylsuccinyl-CoA to succinyl-CoA and benzoyl-CoA, the final step of anaerobic toluene metabolism (PubMed:35313080). The BbsA subunit critically contributes to an induced-fit process for productive binding of a CoA substrate into the active site of BbsB (PubMed:35313080).
  Evidence for the pathway: experimental (PMID:35313080, PMID:10629170)
Member: Benzoylsuccinyl-CoA thiolase subunit BbsB, gene bbsB, UniProt Q9KJF3, EC 2.3.1.310
  (S)-2-benzoylsuccinyl-CoA + CoA => benzoyl-CoA + succinyl-CoA [RHEA:74147] PMID:35313080
  Evidence for the pathway: experimental (PMID:35313080, PMID:10629170)
Member: (2S)-[(R)-hydroxy(phenyl)methyl]succinyl-CoA dehydrogenase subunit BbsC, gene bbsC, UniProt Q9KJF2
  Function: Involved in an anaerobic toluene degradation pathway (PubMed:34601806). Catalytically inactive subunit, which is probably required for the structural and/or regulatory integrity of the catalytic subunit BbsD (PubMed:34601806). This subunit cannot bind NAD(+) or substrate (PubMed:34601806).
  Evidence for the pathway: experimental (PMID:34601806, PMID:10629170)
Member: (2S)-[(R)-hydroxy(phenyl)methyl]succinyl-CoA dehydrogenase subunit BbsD, gene bbsD, UniProt Q9KJF1, EC 1.1.1.429
  (2S)-[(R)-hydroxy(phenyl)methyl]succinyl-CoA + NAD(+) => (S)-2-benzoylsuccinyl-CoA + NADH + H(+) [RHEA:70231] PMID:34601806
  Regulation: Activity is probably regulated by the inactive BbsC subunit.
  Function: Involved in an anaerobic toluene degradation pathway (PubMed:10629170). Active subunit that catalyzes the oxidation of 2-(alpha-hydroxybenzyl)succinyl-CoA to 2-benzoylsuccinyl-CoA (PubMed:34601806). In vitro, can catalyze the NADH-dependent reduction of the artificial substrates 2,2-dichloroacetophene and 2,4'-dichloroacetophenone (PubMed:34601806).
  Evidence for the pathway: experimental (PMID:34601806, PMID:10629170)
Member: Succinyl-CoA:(R)-benzylsuccinate CoA-transferase subunit BbsE, gene bbsE, UniProt Q9KJF0, EC 2.8.3.15
  (R)-2-benzylsuccinate + succinyl-CoA = (R)-2-benzylsuccinyl-CoA + succinate [RHEA:16469] PMID:11418570
  Regulation: Inhibited by (S)-benzylsuccinyl-CoA.
  Evidence for the pathway: experimental (PMID:10629170, PMID:11418570)
Member: Succinyl-CoA:(R)-benzylsuccinate CoA-transferase subunit BbsF, gene bbsF, UniProt Q9KJE9, EC 2.8.3.15
  (R)-2-benzylsuccinate + succinyl-CoA = (R)-2-benzylsuccinyl-CoA + succinate [RHEA:16469] PMID:11418570
  Regulation: Inhibited by (S)-benzylsuccinyl-CoA.
  Evidence for the pathway: experimental (PMID:10629170, PMID:11418570)
Member: (R)-benzylsuccinyl-CoA dehydrogenase, gene bbsG, UniProt Q9KJE8, EC 1.3.8.3
  (R)-2-benzylsuccinyl-CoA + oxidized [electron-transfer flavoprotein] + H(+) = (E)-2-benzylidenesuccinyl-CoA + reduced [electron-transfer flavoprotein] [RHEA:20876] PMID:12420174
  Cofactors: FAD
  Regulation: Inhibited by (S)-benzylsuccinyl-CoA.
  Evidence for the pathway: experimental (PMID:10629170, PMID:12420174)
Member: (E)-benzylidenesuccinyl-CoA hydratase, gene bbsH, UniProt Q9KJE7, EC 4.2.1.180
  (E)-2-benzylidenesuccinyl-CoA + H2O => (2S)-[(R)-hydroxy(phenyl)methyl]succinyl-CoA [RHEA:70227] PMID:34601806
  Function: Involved in an anaerobic toluene degradation pathway (PubMed:34601806). Catalyzes the hydration of (E)-2-benzylidenesuccinyl-CoA to the corresponding alcohol intermediate, 2-(alpha-hydroxybenzyl)succinyl-CoA (PubMed:34601806). Also accepts the N-acetylcysteamine (NAC) thioester of (E)-benzylidenesuccinate (PubMed:34601806).
  Evidence for the pathway: experimental (PMID:34601806, PMID:10629170)
Member: Benzylsuccinate synthase alpha subunit, gene bssA, UniProt O87943, EC 4.1.99.11
  toluene + fumarate = (R)-2-benzylsuccinate [RHEA:10416] PMID:9632263
  Regulation: Activated by the benzylsuccinate synthase activating enzyme BssD. Rapidly inactivated by oxygen.
  Function: Catalyzes the addition of fumarate to the methyl group of toluene, leading to the formation of benzylsuccinate.
  Evidence for the pathway: experimental (PMID:9632263)
Member: Benzylsuccinate synthase beta subunit, gene bssB, UniProt O87944, EC 4.1.99.11
  toluene + fumarate = (R)-2-benzylsuccinate [RHEA:10416] PMID:9632263
  Regulation: Activated by the benzylsuccinate synthase activating enzyme BssD. Rapidly inactivated by oxygen.
  Evidence for the pathway: experimental (PMID:9632263)
Member: Benzylsuccinate synthase gamma subunit, gene bssC, UniProt O87942, EC 4.1.99.11
  toluene + fumarate = (R)-2-benzylsuccinate [RHEA:10416] PMID:9632263
  Regulation: Activated by the benzylsuccinate synthase activating enzyme BssD. Rapidly inactivated by oxygen.
  Evidence for the pathway: experimental (PMID:9632263)
Regulator: Benzylsuccinate synthase activating enzyme, gene bssD, UniProt O87941, EC 1.97.1.-
  glycyl-[protein] + reduced [flavodoxin] + S-adenosyl-L-methionine = glycin-2-yl radical-[protein] + semiquinone [flavodoxin] + 5'-deoxyadenosine + L-methionine + H(+) [RHEA:61976] PMID:9632263
  Cofactors: [4Fe-4S] cluster
  Function: Activation of benzylsuccinate synthase under anaerobic conditions by generation of an organic free radical, using S-adenosylmethionine and reduced flavodoxin as cosubstrates to produce 5'-deoxy-adenosine.
  Evidence for the pathway: experimental (PMID:9632263)

Pathway: toluene degradation (xenobiotic degradation) in Thauera aromatica.
